SAM-checkpoint in yeast and mammals
Sensing and Signaling of Methionine Metabolism. Linda Lauinger, et al. Metabolites. 2021 Feb;11(2):83. PMC7912243, F5

SAM-checkpoint in yeast and mammals. In yeast and mammalian cells, limiting methionine or SAM levels trigger a cell cycle arrest. In cancer cells, the arrest can also be induced when cells are shifted from methionine to homocysteine containing culture media (Hoffman effect). In both yeast and mammals, a destabilization of pre-replication complexes induces the SAM-checkpoint arrest. S-phase cannot be initiated and cells show an arrest in the G1-phase. Additionally, a delay in G2/M is observed. In yeast, sulfur containing metabolites are sensed by SCFMet30 and its substrates Met4 and Met32 coordinate methionine metabolism with proliferation. In mammalian cells, SAM is sensed by SAMTOR to regulate mTORC1 activity, yet its involvement in the SAM checkpoint is unlikely (see main text). However, p38, MK2, and Cdk2 have been suggested to play a role in the stability of pre-replication complexes. How this pathway receives information about methionine metabolism is however unknown.
